Regulon: GlnR regulon
Organism: Bacillus licheniformis DSM 13
Source: RegPrecise 3
Regulator type: Transcription factor
Regulation mode: repressor
Size: 3 genes in 2 operons
Method: comparative genomics reconstruction; positions are relative to the first gene's start codon
Biological process: Nitrogen assimilation
Effector: Feedback-inhibited GlnA, glutamine synthetase
Regulator family: MerR
Regulator locus tag: BLi01992
Regulog: GlnR - Bacillales

Regulated operons:
- glnR-glnA. Sites: ATGTAAAGAATCCTTACAT at -82 (score 5.2); TTGACACATTATATAACAT at -59 (score 5). Genes: glnR (BLi01992): Transcriptional regulator of nitrogen excess response, MerR family; glnA (BLi01993): Glutamine synthetase type I (EC 6.3.1.2).
- tnrA. Site: ATGTTAGATTTTCTGACAG at -82 (score 4.9). Genes: tnrA (BLi01490): Transcriptional regulator of nitrogen assimilation, MerR family.
